Organism: Homo sapiens

Regulation collected from pathway and interaction resources:
C3 (Complement C3) activates [this gene product] [CellTalkDB, Cellinker, Fantom5, HINT, HPRD, ICELLNET, InnateDB, KEGG, Ramilowski2015, SPIKE, STRING, connectomeDB2020, iTALK; PMID 9988761, 10382758, 18796626, 2141838, 27013439, 2551147, 104]
C4A (Complement C4-A) acts on [this gene product] [CellTalkDB, Cellinker, Fantom5, HPRD, Ramilowski2015, connectomeDB2020, iTALK; PMID 8422437, 10528211]
C1QA (Complement C1q subcomponent subunit A) acts on [this gene product] [CellTalkDB, Cellinker, Fantom5, HPRD, Ramilowski2015, iTALK; PMID 10528211]
C4B+2 (Complement C4-B) acts on [this gene product] [CellTalkDB, Cellinker, Fantom5, HPRD, Ramilowski2015, connectomeDB2020, iTALK; PMID 10528211]
CD55 (Complement decay-accelerating factor) acts on [this gene product] [CellTalkDB, Cellinker, Fantom5, HPRD, Ramilowski2015, iTALK; PMID 11694537]
CRP (C-reactive protein) acts on [this gene product] [CellTalkDB; PMID 8906746]
Signalling regulators without a cited paper, each activates [this gene product]: A1CF, ASIP, ASPA, ATG5, NCOA1, ROPN1L, SRC [KEGG]; EIF4E, FPR1, IL1B [Wang]
ETV6 (Transcription factor ETV6) represses transcription of [this gene product] [ExTRI, NTNU.Curated; PMID 10597047, 12220513]
ETS1 (Protein C-ets-1) induces transcription of [this gene product] [TRRUST, DoRothEA confidence D; PMID 10533284]
Binding partners, no direction known: MBL2 [HINT, IntAct; PMID 23460739, 29563915]

Intercellular roles and location: adhesion, cell adhesion, cell surface, extracellular, intracellular, plasma membrane, plasma membrane transmembrane, receptor, transmembrane

Target: CR1
Identifier: P17927
Protein name: Complement receptor type 1